Organism: Rattus norvegicus
Source: CORUM
Purification: anti bait coimmunoprecipitation
Reference: PMID 10737807

Subunits (3):
- Scn1a (sodium voltage-gated channel alpha subunit 1): Sodium channel protein type 1 subunit alpha 
- Scn1b (sodium voltage-gated channel beta subunit 1): Sodium channel subunit beta-1
- Syt2 (synaptotagmin 2): Synaptotagmin-2 

Complex: Synaptotagmin-sodium channel complex (Syt2-Scn1a-Scn1b)
The results imply that synaptotagmin can associate with voltage-gated ion channels dependent on and independently of SNARE protein interactions.
Functions: cation transmembrane transporter activity; cation transport; ion channel activity; exocytosis; response to stimulus; plasma membrane
